A lipid-related gene of Saccharomyces cerevisiae S288c (LIPID MAPS Proteome Database).

EC Number: 2.3.1.225
Catalytic Activity: Palmitoyl-CoA + [protein]-L-cysteine = [protein]-S-palmitoyl-L-cysteine + CoA.
Function: Palmitoyltransferase specific for casein kinase 1. Palmitoylates isoforms YCK1 and YCK2 at both C-terminal cysteine residues, which is required for their proper plasma membrane localization. Required for constitutive endocytosis of a-factor receptor STE3 and both constitutive and pheromone-induced endocytosis of alpha-factor receptor STE2. {ECO:0000269 PubMed:10866691, ECO:0000269 PubMed:12370247, ECO:0000269 PubMed:15105419, ECO:0000269 PubMed:8524293, ECO:0000269 PubMed:9243510}.
Similarity: Belongs to the DHHC palmitoyltransferase family. AKR/ZDHHC17 subfamily
Similarity: Belongs to the DHHC palmitoyltransferase family. AKR/ZDHHC17 subfamily. {ECO:0000305}.
Similarity: Contains 1 DHHC-type zinc finger
Similarity: Contains 1 DHHC-type zinc finger. {ECO:0000255 PROSITE-ProRule:PRU00067}.
Similarity: Contains 6 ANK repeats. {ECO:0000255 PROSITE- ProRule:PRU00023}.
Subcellular Location: Early endosome membrane; Multi-pass membrane protein. Golgi apparatus membrane; Multi-pass membrane protein.
GO function: palmitoyltransferase activity (IDA); protein-cysteine S-palmitoyltransferase activity (IEA); zinc ion binding (IEA)
GO process: protein palmitoylation (IDA); protein targeting to membrane (IMP); regulation of endocytosis (IMP); regulation of pheromone-dependent signal transduction involved in conjugation with cellular fusion (IGI)
GO component: Golgi apparatus (IDA); endosome (IEA); integral component of membrane (IEA); membrane (IDA)
Domains: Ankyrin repeat; Ankyrin repeat-containing domain; Zinc finger, DHHC-type, palmitoyltransferase

This is AKR1, Akr1p (Saccharomyces cerevisiae S288c).